9,10-dimethylanthracene
Drosophila melanogaster, Comparative Toxicogenomics Database, MeSH C029126

Interactions in context:
- [MEI-9 co-treated with MEI-41] affects the susceptibility to 9,10-dimethylanthracene (PMID 7694108)
